Uncharacterized HTH-type transcriptional regulator YeiE (yeiE, b2157, UniProt P0ACR4)

Organism: Escherichia coli K-12 MG1655
General function: transcription, DNA-templated

Gene Ontology
Function: DNA binding; sequence-specific DNA binding transcription factor activity; transcription, DNA-templated